Text mining of the figure suggests these Homo sapiens genes: EGFR, GRB2, SRC

Caption: The proposed mechanism of PDGF signaling in the lens epithelial cells. The solid line indicates the known or published pathway and the dashed line represents proposed new pathway. In the figure, EGF denotes Epidermal growth factor, GPCR indicates G protein coupled receptor, PI3K indicates Phosphatidyl inositol-3-kinase, cPLA2 denotes Cytosolic phospholipase 2, PL indicates Phospholipid, AA denotes Arachidonic acid, PKC indicates Protein kinase C, and ROS denotes Reactive oxygen species. Reprinted with permission from Chen et al., Molecular Vision (2007); Free Access [].
Paper: Glutathione and Glutaredoxin in Redox Regulation and Cell Signaling of the Lens. Marjorie F. Lou. Antioxidants (Basel). 2022 Oct;11(10):1973. PMC9598519, F10
Pathway figure: Glutathione and Glutaredoxin in Redox Regulation and Cell Signaling of the Lens
